A KEGG ortholog group

## Diseases
* Autosomal recessive spinocerebellar ataxias (H01891)

## Functional classification
* KEGG Orthology (KO) > Brite Hierarchies > Protein families: genetic information processing > Membrane trafficking
* Membrane trafficking > Exocytosis > Calcium ion-dependent exocytosis > Synaptotagmins

This ortholog is synaptotagmin-14/16.
KEGG ortholog K19328
Symbol: SYT14_16

## Genes in model organisms
* Homo sapiens (human): SYT14, SYT16
* Mus musculus (house mouse): Syt16, Syt14
* Drosophila melanogaster (fruit fly): Syt14
* Rattus norvegicus (rat): Syt16, Syt14
* Danio rerio (zebrafish): syt16, syt14b, syt14a

## Cross-references
* GO: 0005544

## References
* Quintero-Rivera F et al. Disruption of a synaptotagmin (SYT14) associated with neurodevelopmental abnormalities. Am J Med Genet A 143A:558-63 (2007) PMID:17304550
